MNXR173142: Dolichyl-beta-D-glucosyl-phosphate dolichylphosphohydrolase

Reaction: Dolichyl beta-D-glucosyl phosphate (MNXM1103974) + H2O (WATER) = dolichyl phosphate (MNXM1107957) + beta-D-glucose (MNXM1364060)
Not balanced or not checked.
Compounds:
- Dolichyl beta-D-glucosyl phosphate (MNXM1103974; seedM:cpd11831)
- H2O (WATER; mnx:WATER), H2O, charge 0, SMILES [H]O[H]
- dolichyl phosphate (MNXM1107957; chebi:16214), C25H45O4P, charge 0, SMILES CC(C)=CCC/C(C)=C/CC/C(C)=C/CC/C(C)=C\CCC(C)CCOP(=O)(O)O
- beta-D-glucose (MNXM1364060; chebi:15903), C6H12O6, charge 0, SMILES OC[C@H]1O[C@@H](O)[C@H](O)[C@@H](O)[C@@H]1O
EC numbers: 3.1.4.48 (dolichylphosphate-glucose phosphodiesterase)

The same reaction in each source database:
- ModelSEED rxn15104 (Dolichyl-beta-D-glucosyl-phosphate dolichylphosphohydrolase; R01006): H2O + Dolichyl beta-D-glucosyl phosphate = H+ + beta-D-Glucose + Dolichyl phosphate
